PDIA3 (protein disulfide isomerase family A, member 3)
Signalling relations curated in SPIKE. Organism: Homo sapiens.

- Interacts with: ITGA3 (IP) [PMID 17170699]; CALR (IP) [PMID 10436013, 16189514]; STAT3 (IP) [PMID 16189514]; TAP1 (IP) [PMID 16189514, 17055437]; TAPBP (IP) [PMID 17170699]; LOXL2 (IP) [PMID 17170699]; ATP6V0A4 [PMID 15896298]; LAMB1 (IP) [PMID 17170699]; ERO1A (IP) [PMID 17170699]; ITGA6 (IP) [PMID 17170699]; ITGB1 (IP) [PMID 17170699]; ACTN2 (IP) [PMID 16713569]; HLA-A (IP) [PMID 16189514, 17467700]; ITGB5 (IP) [PMID 17170699]; LAMC2 (IP) [PMID 17170699]; LAMC1 (IP) [PMID 17170699]; ADAM17 (IP) [PMID 17170699]; EFEMP1 (IP) [PMID 17170699]; PDIA4 (IP) [PMID 17170699]; COL6A3 (IP) [PMID 17170699]; CLU (IP) [PMID 17170699]; PLOD1 (IP) [PMID 17170699]; P4HB [PMID 17170699]; ADAM10 (IP) [PMID 17170699]; PLXNA1 (IP) [PMID 17170699]
- Interacts with: LAMB3 (IP) [PMID 17170699]; LDLR (IP) [PMID 17170699]; MELTF (IP) [PMID 17170699]; RNASE1 [PMID 16368681]; VCL (IP) [PMID 16189514]; DCBLD1 (IP) [PMID 17170699]; ITGA2 (IP) [PMID 17170699]; AGRN (IP) [PMID 17170699]